Reaction: (S)-lactaldehyde (MNXM732880) + H2O (WATER) = glycerol (MNXM89612)
Mass and charge balanced.

The same reaction in each source database:
- ModelSEED: Glycerol = H2O + L-Lactaldehyde
- VMH: Glycerol => Water + (S)-lactaldehyde

Names: Glycerol hydro-lyase; R01048; glycerol dehydratase
EC numbers: 4.2.1.30 (glycerol dehydratase)
Source identifiers: ModelSEED rxn15106, VMH GLYH
MetaNetX MNXR173144
